Assembly of active LPL and LIPC lipase complexes

Organism: Homo sapiens
Source: Reactome R-HSA-8963889; GO: plasma lipoprotein particle remodeling (GO:0034369)

Lipoprotein lipase (LPL) and hepatic triacylglycerol lipase (LIPC) enzymes on the lumenal surfaces of capillary endothelia mediate the hydrolysis of triglyceride molecules in circulating lipoprotein particles.
LPL is widely expressed in the body and is especially abundant in adipocytes and skeletal and cardiac myocytes. Activation of the protein requires glycosylation, dimerization, and glycosylphosphatidylinositol-anchored high density lipoprotein-binding protein 1 (GPIHBP1), which delivers it to heparan sulfate proteoglycan (HSPG) associated with the plasma membrane. It is inactivated by proteolytic cleavage (Berryman & Bensadoun 1995; Sukonina et al. 2006; Young et al. 2011).
Expression of the LPL gene is transcriptionally regulated by Cyclic AMP-responsive element-binding protein 3-like protein 3 (CREB3L3), which also regulates the expression of APOA4, APOA5, APOC2, CIDEC and FGF21 (Lee et al. 2011).
Maturation of LIPC enzyme requires association with LMF1 protein (or possibly, inferred from sequence similarity, LMF2). Heparin binding stabilizes LIPC in its active dimeric form (Babilonia-Rosa & Neher 2014).
References, PMID: 30288870, 17088546, 24909692, 21844202, 7592670, 21666694

Part of: Plasma lipoprotein remodeling

Steps, following the curated links (steps without a link are placed after those that make their inputs):

Step 1: LMF1,2 bind LIPC dimer
Inputs: LMF1,2 [endoplasmic reticulum membrane] + LIPC dimer [endoplasmic reticulum lumen]
Outputs: LIPC dimer:LMF1,2 [endoplasmic reticulum membrane]
Hepatic triacylglycerol lipase (LIPC, and lipoprotein lipase, LPL) are dimeric lipases (Hill et al. 1997) that hydrolyse triglycerides from circulating lipoproteins thereby playing important roles in lipoprotein remodeling and uptake. LIPC dimer (as well as LPL dimer) binds to an ER membrane protein known as lipase maturation factor 1 (LMF1) which can mediate secretion and enzymatic maturation of these lipases (Babilonia-Rosa & Neher 2014). Another family member, LMF2, may function as LMF1 based on similarity. Defects in LMF1 can cause combined lipase deficiency (CLD; MIM:246650), characterised by hypertriglyceridemia caused by ER retention of both LIPC and LPL (Peterfy et al. 2007).
Where:
  LMF1,2 = any of LMF1, LMF2
  LIPC dimer = complex of 2 LIPC
  LIPC dimer:LMF1,2 = complex of LMF1,2, LIPC dimer
References, PMID: 9379936, 17994020, 24909692
Followed by: step 2

Step 2: LMF1,2 transport LIPC dimer from ER lumen to extracellular region
Inputs: LIPC dimer:LMF1,2 [endoplasmic reticulum membrane]
Outputs: LMF1,2 [endoplasmic reticulum membrane] + LIPC dimer [extracellular region]
Hepatic triacylglycerol lipase (LIPC, and lipoprotein lipase, LPL) are dimeric lipases (Hill et al. 1997) that hydrolyse triglycerides from circulating lipoproteins thereby playing important roles in lipoprotein remodeling and uptake. LIPC dimer (as well as LPL dimer) binds to an ER membrane protein known as lipase maturation factor 1 (LMF1) which can mediate secretion and enzymatic maturation of these lipases. Human LMF1 contain five TM segments that divide the protein into six separate domains with cytoplasmic and ER lumenal orientation thereby transporting LIPC dimer from ER lumen to the cytosol. The mechanism of LIPC dimer translocation from cytosol to secretion is unknown (Babilonia-Rosa & Neher 2014). Another family member, LMF2, may function as LMF1 based on similarity. Defects in LMF1 can cause combined lipase deficiency (CLD; MIM:246650), characterised by hypertriglyceridemia caused by ER retention of both LIPC dimer and LPL dimer (Peterfy et al. 2007).
References, PMID: 9379936, 17994020, 24909692
Followed by: step 3

Step 3: LIPC dimer binds heparin
Inputs: LIPC dimer + Heparins
Outputs: LIPC dimer:heparin
Location: extracellular region
The hepatic triacylglycerol lipase dimer (LIPC dimer) requires binding to heparin for stability of the homodimer (Coady et al. 2018).
Where:
  LIPC dimer:heparin = complex of LIPC dimer, Heparins
References, PMID: 30288870
Followed by: step 4

Step 4: LIPC dimer hydrolyses TAG to DAG and FA
Inputs: H2O + TAGs
Outputs: DAGs + FAs
Location: extracellular region
Catalyst: LIPC dimer:heparin, triacylglycerol lipase activity (EC 3.1.1.3)
Fatty acids (FAs) are used as energy substrates and are stored as triglycerides. Triacylglycerol (TAG) has to be cleaved by lipases to be able to move in and out of cells for usage. Hepatic triacylglycerol lipase (LIPC) is one of several enzymes that catalyses the hydrolysis of TAGs to free fatty acids (FAs) and diacylglycerol (DAG) (Hegele et al. 1993, Santamarina-Fojo et al. 2004). Defects in LIPC can cause hepatic lipase deficiency (HL deficiency; MIM:614025), a disorder characterised by premature atherosclerosis and abnormal circulating lipoproteins (Hegele et al. 1992, 1993).
Where:
  TAGs = triglyceride
  DAGs = diglyceride
  FAs = fatty acid
References, PMID: 8485124, 1301939, 15284087

Step 5: HSPG binds LPL dimer
Inputs: LPL dimer [extracellular region] + HSPG [plasma membrane]
Outputs: HSPG:LPL dimer [plasma membrane]
LPL enzyme is catalytically active as a dimer composed of two glycosylated subunits of LPL connected in a head-to-tail arrangement by non-covalent interactions. It is synthesised in adipocytes and exported to the luminal side of the capillary endothelium where it binds heparan sulfate proteoglycan (HSPG), serving as an membrane anchor for the LPL dimer (Lookene et al. 1997, Berryman & Bensadoun 1995).
Where:
  LPL dimer = complex of 2 LPL
  HSPG = heparan sulfate proteoglycan
  HSPG:LPL dimer = complex of LPL dimer, HSPG
References, PMID: 7592670, 9136889
Followed by: step 6, step 8

Step 6: GPIHBP1 binds HSPG:LPL dimer
Inputs: HSPG:LPL dimer + GPIHBP1
Outputs: GPIHBP1:HSPG:LPL dimer
Location: plasma membrane
Lipoprotein lipase (LPL) is mainly produced by adipocytes and myocytes but is also involved in hydrolysing triglyceride-rich lipoproteins in the lumen of capillaries of heart, adipose tissue, and skeletal muscle. Heparan sulfate proteoglycan (HSPG) serves as an membrane anchor for LPL dimer but for LPL to reach its site of action in capillaries, it binds to glycosylphosphatidylinositol-anchored high density lipoprotein-binding protein 1 (GPIHBP1), an endothelial cell membrane-bound protein. Once bound, GPIHBP1 transports LPL from within interstitial spaces, across endothelial cells to the capillary lumen (Gin et al. 2007, Young et al. 2011, Adeyo et al. 2012). Defects in GPIHBP1 can cause mislocalisation of LPL leading to severe hypertriglyceridaemia and hyperlipoproteinemia type ID (MIM:615947) (Adeyo et al. 2012, Wang & Hegele 2007, Beigneux et al. 2009, Beigneux et al. 2015).
Where:
  GPIHBP1:HSPG:LPL dimer = complex of HSPG:LPL dimer, GPIHBP1
References, PMID: 23020258, 25387803, 21844202, 17883852, 17997385, 19304573
Leads on, in another pathway, to: chylomicron => TG-depleted chylomicron + 50 long-chain fatty acids + 50 diacylglycerols (in Chylomicron remodeling)

Step 7: PCSK5 mediates dissociation of 2 x LPL from GPIHBP1:HSPG:LPL dimer
Inputs: GPIHBP1:HSPG:LPL dimer [plasma membrane]
Outputs: 2 LPL [extracellular region] + HSPG [plasma membrane] + GPIHBP1 [plasma membrane]
Catalyst: PCSK5 [extracellular region], endopeptidase activity
Activated by: ANGPTL4 [extracellular region]
LPL enzyme is catalytically active as a dimer composed of two glycosylated subunits of LPL connected in a head-to-tail arrangement by non-covalent interactions. Dimeric LPL is cleaved by several proprotein convertases. Proprotein convertase subtilisin/kexin type 5 (PCSK5) can cleave LPL dimer, inactivating it, resulting in subsequent increase in plasma TG concentrations (Paule et al. 2012). ANGPTL4 binds transiently to LPL dimer, the interaction resulting in conversion of the enzyme from a catalytically active dimer to inactive, but still folded, monomers (Sukonina et al. 2006).
References, PMID: 17088546, 22740495

Step 8: PCSK6,FURIN mediate dissociation of 2 x LPL from GPIHBP1:HSPG:LPL dimer
Inputs: GPIHBP1:HSPG:LPL dimer [plasma membrane]
Outputs: 2 LPL [extracellular region] + HSPG [plasma membrane] + GPIHBP1 [plasma membrane]
Catalyst: FURIN,PCSK6 [extracellular region], endopeptidase activity
Activated by: ANGPTL3:ANGPTL8 [extracellular region] | ANGPTL4 [extracellular region]
LPL enzyme is catalytically active as a dimer composed of two glycosylated subunits of LPL connected in a head-to-tail arrangement by non-covalent interactions. Dimeric LPL is cleaved by several proprotein convertases. FURIN and proprotein convertase subtilisin/kexin type 6 (PCSK6 aka PACE4) can cleave LPL dimer, inactivating it, resulting in subsequent increase in plasma TG concentrations (Siezen et al. 1994, Bassi et al. 2000, Jin et al. 2005). Endogenous modulators of LPL are the angiopoietin-like proteins ANGPTL3 and ANGPTL4, which can bind transiently to LPL dimer, resulting in conversion of the enzyme from a catalytically active dimer to inactive, but still folded, monomers (Liu et al. 2010, Sukonina et al. 2006). ANGPTL4 regulates plasma triglyceride concentration via the inhibition of LPL (Dijk & Kersten 2014). GWAS studies (Dewey et al. 2016, MIG and CARDIoGRAM Consortium 2016) show a strong correlation between inactivating ANGPTL4 mutants and lower levels of triglycerides and lower risk of coronary artery disease than non-carriers. Therapeutic modulation of ANGPTL4 could be a new strategy against dyslipidemia (Kersten 2016).
Where:
  FURIN,PCSK6 = any of Furin, PCSK6
  ANGPTL3:ANGPTL8 = complex of ANGPTL3, ANGPTL8
References, PMID: 26933753, 10900462, 17088546, 24397894, 16109723, 8020465, 26934667, 20581395, 26934567

Step 9: MBTPS1,2 cleaves CREB3L3 to CREB3L3(1-?) and CREB3L3(?-461)
Inputs: CREB3L3 [endoplasmic reticulum membrane]
Outputs: CREB3L3(1-?) [cytosol] + CREB3L3(?-461) [endoplasmic reticulum membrane]
Catalyst: S1P,S2P [endoplasmic reticulum membrane], metalloendopeptidase activity (EC 3.4.24.-)
Cyclic AMP-responsive element-binding protein 3-like protein 3 (CREB3L3) is a transcription factor that is highly and selectively expressed in liver and small intestine. This protein is produced as an ER-localized type II transmembrane glycoprotein that is converted into the mature nuclear form (the N-terminal portion) by sequence specific proteases, membrane-bound transcription factor site-1 proteases 1 and 2 (MBTPS1 and 2) (Marschner et al. 2011, Oeffner et al. 2009). CREB3L3 is a downstream target gene of hepatocyte nuclear factor 4a (HNF-4a), which plays a critical role in hepatocyte differentiation and liver function. Ablation of HNF-4a abolished CREB-H mRNA expression in the liver, but not in the small intestine, suggesting an essential role of HNF-4a in hepatic CREB-H expression.
Where:
  S1P,S2P = any of MBTPS1, MBTPS2
References, PMID: 21719679, 19361614
Followed by: step 10

Step 10: CREB3L3 (1-?) translocates from cytosol to nucleoplasm
Inputs: CREB3L3(1-?) [cytosol]
Outputs: CREB3L3(1-?) [nucleoplasm]
The N-terminal fragment of CREB3L3 is released to the cytosol and translocates to the nucleus (Chan et al. 2010, Chin et al. 2005) to induce the transcriptional activation of different genes such as Apoa4, Apoa5, and Apoc2 apolipoproteins which exhibit stimulatory effects on lipoprotein lipase (LPL). Consistent with the essential role of LPL in TG clearance, CREB3L3-deficient mice showed hypertriglyceridemia, associated with defective production of these apolipoproteins and decreased LPL activity.
References, PMID: 20356926, 15800215
Followed by: step 11

Step 11: APOA4,APOA5,APOC2,CIDEC,FGF21 genes express APOA4,APOA5,APOC2,CIDEC,FGF21 proteins
Inputs: APOA4,APOA5,APOC2,CIDEC,FGF21 genes [nucleoplasm]
Outputs: APOA4,APOA5,APOC2,CIDEC,FGF21 [cytosol]
Activated by: CREB3L3(1-?) [nucleoplasm]
Crebh(1-?) enters the nucleoplasm and induces the expression of APOA4, APOA5, APOC2, CIDEC and FGF21 (Lee et al. 2011). APOA4, APOA5 and APOC2 are known to augment lipoprotein lipase (LPL) activity. LPL is bound to the vascular endothelium, and hydrolyzes chylomicron and VLDL- associated TG to facilitate the transport of hydrolyzed fatty acids to peripheral cells. Patients with genetic defects in AOPC2, APOA5 or LPL display high circulating TG levels due to impaired TG clearance. Identification of APOA4, APOA5 and APOC2 as CREB-H target genes suggests that CREB-H might be involved in TG catabolism. CREB-H also strongly induces FGF21, a liver expressed hormone that has antidiabetic and TG- lowering effects, and CIDEC which encodes a lipid droplet-associated protein (Lee 2012).
Where:
  APOA4,APOA5,APOC2,CIDEC,FGF21 genes = any of apoA-IV (APOA4) (DNA), APOA5 gene, apoC-II (APOC2) (DNA), CIDEC gene, FGF21 gene
  APOA4,APOA5,APOC2,CIDEC,FGF21 = any of APOA4, APOA5, APOC2, CIDEC, FGF21
References, PMID: 21666694, 22262056

Step 12: ANGPTL8 binds ANGPTL3
Inputs: ANGPTL3 + ANGPTL8
Outputs: ANGPTL3:ANGPTL8
Location: extracellular region
Angiopoietin-like proteins (ANGPTLs) play major roles in the trafficking and metabolism of lipids. Angiopoietin-like protein 8 (ANGPTL8, aka betatrophin, lipasin) can regulate ANGPTL3 by binding to and promoting cleavage of it, thereby further activating ANGPTL3 (a protein that plays a critical role in the regulation of triglyceride and cholesterol plasma levels, via reversible inhibition of lipoprotein lipase activity) (Ren et al. 2012, Quagliarini et al. 2012, Li & Teng 2014). The exact mechanism of action of ANGPTL8 on ANGPTL3 is poorly understood.
References, PMID: 23150577, 22569073, 24960069

Participating genes (19): ANGPTL3, ANGPTL4, ANGPTL8, APOA4, APOA5, APOC2, CIDEC, CREB3L3, FGF21, FURIN, GPIHBP1, LIPC, LMF1, LMF2, LPL, MBTPS1, MBTPS2, PCSK5, PCSK6